theaflavin
Homo sapiens, Comparative Toxicogenomics Database, MeSH C056068

Interactions in context:
- theaflavin inhibits the reaction [EGF protein results in increased expression of FAS mRNA] (PMID 12931129)
- theaflavin inhibits the reaction [EGF protein results in increased expression of FAS protein] (PMID 12931129)

Effects on cell and tissue processes:
- theaflavin inhibits the reaction [Dinoprostone results in increased apoptotic process], in T-Lymphocytes (PMID 19812686)
- theaflavin affects cellular response to fluoride, in Intestine, Small, Epithelial Cells, Cell Line (PMID 37433353)
- [theaflavin affects cellular response to fluoride] which results in decreased uptake of Fluorides, in Intestine, Small, Epithelial Cells, Cell Line (PMID 37433353)
- theaflavin results in increased fluoride export across plasma membrane, in Intestine, Small, Epithelial Cells, Cell Line (PMID 37433353)
- theaflavin affects microvillus organization, in Intestine, Small, Epithelial Cells, Cell Line (PMID 37433353)
